# Polypeptide N-acetylgalactosaminyltransferase 13 (gene GALNT13, UniProt Q8IUC8, HMDBP01000, locus 2q24.1); also called GalNAc-T13, Polypeptide GalNAc transferase 13, Protein-UDP acetylgalactosaminyltransferase 13, UDP-GalNAc:polypeptide N-acetylgalactosaminyltransferase 13, pp-GaNTase 13

Organism: Homo sapiens
EC: 2.4.1.41
Location: Golgi apparatus membrane; Single-pass type II membrane protein
General function: Involved in polypeptide N-acetylgalactosaminyltransfera
Specific function: Catalyzes the initial reaction in O-linked oligosaccharide biosynthesis, the transfer of an N-acetyl-D-galactosamine residue to a serine or threonine residue on the protein receptor. Has a much stronger activity than GALNT1 to transfer GalNAc to mucin peptides, such as Muc5Ac and Muc7. Able to glycosylate SDC3. May be responsible for the synthesis of Tn antigen in neuronal cells.
Domains: Glycos_transf_2 (PF00535), Ricin_B_lectin (PF00652)

## Reactions
UDP-N-acetyl-alpha-D-galactosamine + polypeptide = Uridine 5'-diphosphate + N-acetyl-alpha-D-galactosaminyl-polypeptide (experimental data)
UDP-N-acetyl-D-galactosamine + Protein serine = UDP+Tn antigen (experimental data; R05907)

## Associated metabolites
Calcium; Manganese; Uridine diphosphate-N-acetylgalactosamine; UDP-N-acetyl-alpha-D-galactosamine; Uridine 5'-diphosphate

## Pathways
Mucin type O-glycan biosynthesis (map00512); protein glycosylation

## Gene Ontology
Biological process: post-translational protein modification; O-glycan processing
Cellular component: integral to membrane; Golgi membrane
Molecular function: polypeptide N-acetylgalactosaminyltransferase activity

## References
PMID 14702039, PMID 15815621, PMID 12407114, PMID 11572484